MNXR131345: phenylalanine ammonia-lyase

Reaction: (E)-cinnamate (MNXM1371727) + NH4(+) (MNXM729302) = D-phenylalanine (MNXM2365)
Mass and charge balanced.
Compounds:
- (E)-cinnamate (MNXM1371727; chebi:15669), C9H7O2, charge -1, SMILES O=C([O-])/C=C/C1=CC=CC=C1
- NH4(+) (MNXM729302; chebi:28938), H4N, charge 1, SMILES [H][N+]([H])([H])[H]
- D-phenylalanine (MNXM2365; chebi:57981), C9H11NO2, charge 0, SMILES [NH3+][C@H](CC1=CC=CC=C1)C(=O)[O-]
EC numbers: 4.3.1.24 (phenylalanine ammonia-lyase)

The same reaction in each source database:
- SABIO-RK 12456: D-Phenylalanine = NH3 + trans-Cinnamate
